MNXR160688: Photon absorption (460nm-480nm)

Reaction: 23 Excited beta-carotene (MNXM1092597) [side 1] + 2 Zeaxanthin (excited) (MNXM1094436) [side 1] = 25 Photon (460nm-480nm) (MNXM1093984) [side 2] + 23 all-trans-beta-carotene (MNXM1108250) [side 1] + 2 all-trans-zeaxanthin (MNXM1364630) [side 1]
Not balanced or not checked. Transport between compartments.

The same reaction in each source database:
- BiGG PHOA470um (Photon absorption (460nm-480nm)): 0.92 Excited beta-carotene [cytosol] + 0.08 Zeaxanthin (excited) [cytosol] = 0.92 Beta-Carotene [cytosol] + 0.08 Zeaxanthin [cytosol] + Photon (460nm-480nm) [extracellular]
